Glycogen phosphorylase (GPH1, YPR160W, UniProt P06738)

Organism: Saccharomyces cerevisiae S288C
EC: 2.4.1.1
General function: Involved in phosphorylase activity
Specific function: Phosphorylase is an important allosteric enzyme in carbohydrate metabolism. Enzymes from different sources differ in their regulatory mechanisms and in their natural substrates. However, all known phosphorylases share catalytic and structural properties

Pathways:
Starch and sucrose metabolism (PW002481); Starch and sucrose metabolism (ec00500)

Metabolites:
Glucose 1-phosphate; Glycogen; phosphate

Gene Ontology:
Function: cofactor binding; pyridoxal phosphate binding; phosphorylase activity; catalytic activity; transferase activity; transferase activity, transferring glycosyl groups; transferase activity, transferring hexosyl groups; binding
Process: carbohydrate metabolic process; metabolic process; primary metabolic process

References:
PMID 3537803, PMID 7871892, PMID 9169875, PMID 1613787, PMID 1092346, PMID 17330950, PMID 17563356, PMID 18407956, PMID 8703213, PMID 6354094